OR4C3 (olfactory receptor, family 4, subfamily C, member 3)
Signalling relations curated in SPIKE. Organism: Homo sapiens.

- Member of: Olfactory receptors-F4 (family)